2-Coumarate (cpd02232) in ModelSEED biochemistry

formula C9H7O3, charge -1, mass 163.0

Formed in:
- NADPH + O2 + H+ + (E)-Cinnamate <=> H2O + NADP + 2-Coumarate (rxn04970)
- NAD + Melilotate <=> NADH + H+ + 2-Coumarate (rxn14383)
Consumed in:
- UDP-glucose + 2-Coumarate <=> UDP + H+ + beta-D-Glucosyl-2-coumarate (rxn13978)